Macrocin (cpd00553) in ModelSEED biochemistry

formula C45H76NO17, charge 1, mass 902.0; SMILES CC[C@H]1OC(=O)C[C@@H](O)[C@H](C)[C@@H](O[C@@H]2O[C@H](C)[C@@H](O[C@H]3C[C@@](C)(O)[C@@H](O)[C@H](C)O3)[C@H]([NH+](C)C)[C@H]2O)[C@@H](CC=O)C[C@@H](C)C(=O)/C=C/C(C)=C/[C@@H]1CO[C@@H]1O[C@H](C)[C@@H](O)[C@@H](O)[C@H]1OC; InChIKey UFUYRGNJTFAODM-HQCAVAADSA-O

Synonyms: Tylosin C; tylosin C

KEGG C00744; MetaCyc MACROCIN

Formed in:
- S-Adenosyl-L-methionine + Demethylmacrocin <=> S-Adenosyl-homocysteine + H+ + Macrocin (rxn02052, EC 2.1.1.102)
Consumed in:
- S-Adenosyl-L-methionine + Macrocin <=> S-Adenosyl-homocysteine + H+ + Tylosin (rxn02051, EC 2.1.1.101)